EC 1.2.1.15: malonate-semialdehyde dehydrogenase (BRENDA)
Synonyms: dehydrogenase, malonate semialdehyde, IolA, KES23460, NAD-dependent malonate-semialdehyde dehydrogenase
BRENDA pathways: acetyl CoA biosynthesis
KEGG pathways: beta-Alanine metabolism

Protein:
- Pseudomonas aeruginosa, Lacticaseibacillus casei, Pseudomonas sp., Pseudomonas sp. AAC [Nakamura 1961, Yebra 2007, Wilding 2017]

Natural substrates and products:
- 3-oxopropanoate + NAD+ + H2O -> malonate + NADH; Pseudomonas aeruginosa [Nakamura 1961]

Substrates and products:
- no activity with formaldehyde, acetaldehyde, propionaldehyde, isovaleraldehyde, benzaldehyde, anisaldehyde, glyceraldehyde, glyceraldehyde-3-phosphate, glyoxylate, succinic semialdehyde; Pseudomonas aeruginosa [Nakamura 1961]
- malonic semialdehyde + NAD+ -> acetyl-CoA + NADH + CO2; Lacticaseibacillus casei [Yebra 2007]
- NAD(P)+ + 3-oxopropanoate + H2O => malonate + NAD(P)H; Pseudomonas aeruginosa [Nakamura 1961]

Cofactors:
- NAD+; Pseudomonas aeruginosa, Pseudomonas sp. [Nakamura 1961, Wilding 2017]
- NADP+ (less than 10% activity compared with NAD+); Pseudomonas aeruginosa [Nakamura 1961]

Metals and ions:
- Ca2+ (increases activity 42% at 1 mM); Pseudomonas aeruginosa [Nakamura 1961]
- Mg2+ (increases activity 64% at 1 mM); Pseudomonas aeruginosa [Nakamura 1961]
- Mn2+ (increases activity 27% at 1 mM); Pseudomonas aeruginosa [Nakamura 1961]

Inhibitors (-):
- Cd2+; Pseudomonas aeruginosa [Nakamura 1961]
- Cu2+; Pseudomonas aeruginosa [Nakamura 1961]
- glyoxylate (competitive inhibitor); Pseudomonas aeruginosa [Nakamura 1961]
- HgCl2; Pseudomonas aeruginosa [Nakamura 1961]
- malonate (competitive inhibitor); Pseudomonas aeruginosa [Nakamura 1961]
- Ni2+; Pseudomonas aeruginosa [Nakamura 1961]
- p-chloromercuribenzoate; Pseudomonas aeruginosa [Nakamura 1961]
- phosphate; Pseudomonas aeruginosa [Nakamura 1961]
- succinate semialdehyde (non-competitive inhibitor); Pseudomonas aeruginosa [Nakamura 1961]
- Zn2+; Pseudomonas aeruginosa [Nakamura 1961]

Ki:
- 0.56 mM for succinate semialdehyde; Pseudomonas aeruginosa [Nakamura 1961]
- 0.57 mM for malonate; Pseudomonas aeruginosa [Nakamura 1961]
- 1.8 mM for glyoxylate; Pseudomonas aeruginosa [Nakamura 1961]

KM:
- 0.043 mM for malonate semialdehyde; Pseudomonas aeruginosa [Nakamura 1961]
- 0.11 mM for NAD+; Pseudomonas aeruginosa [Nakamura 1961]

Specific activity:
- 0.203 µmol/min/mg; Pseudomonas aeruginosa [Nakamura 1961]

Function:
- physiological function (the enzyme is involved in the beta-alanine catabolism to produce acetyl-CoA); Pseudomonas sp. [Wilding 2017]

Variants:
- disruption of iolA gene provides a myo-inositol-negative strain; Lacticaseibacillus casei [Yebra 2007]

Subunits:
- hexamer; Pseudomonas sp. [Wilding 2017]

pH optimum:
- 8.7 (malonate semialdehyde + NAD+); Pseudomonas aeruginosa [Nakamura 1961]

Thermal stability:
- 55 °C (with NAD+ and bovine serum albumin at pH 8.7); Pseudomonas aeruginosa [Nakamura 1961]

Stability:
- 1 mM mercaptoethanol is essential for stability; Pseudomonas aeruginosa [Nakamura 1961]
- unstable in dilute solution; Pseudomonas aeruginosa [Nakamura 1961]

Storage:
- -20°C, purified enzyme, 1 month; Pseudomonas aeruginosa [Nakamura 1961]
- 0°C, bovine serum albumin, NAD+, 1 week; Pseudomonas aeruginosa [Nakamura 1961]

Crystal structure:
- purified recombinant enzyme, method screening, crystallization of 20 mg/ml protein with crystalliztaion solution consisting of 1.38 M ammonium sulfate, 3.35% 2,2,2-trifluoroethanol, 2% benzamidine, the resulting crystals are used for microseding with 5 mg/ml protein, 1 mM acetyl-CoA, and a solution containing 23.7% w/v PEG 3350, 0.208 M trisodium citrate, 0.1 M Bis-Tris propane, pH 7.55, at 8°C, method optimization, X-ray diffraction structure determination and analysis at 3.0 A resolution, molecular replacement using structure with PDB ID 4zz7 as the search model; Pseudomonas sp. [Wilding 2017]

Cloning:
- gene KES23460, recombinant expression of His-tagged enzyme in Escherichia coli strain BL21(DE3); Pseudomonas sp. [Wilding 2017]
- mutated iolA gene cloned into pRV300 giving pRViolASpeI. Expressed in Lactobacillus casei; Lacticaseibacillus casei [Yebra 2007]

Purification:
- recombinant enzyme from Escherichia coli strain BL21(DE3) by nickel affinity chromatography, gel filtration, and ultrafiltration to over 95% purity; Pseudomonas sp. [Wilding 2017]

Application:
- iolA is indispensable for myo-inositol fermentation; Lacticaseibacillus casei [Yebra 2007]

Names used:
- IolA; Lacticaseibacillus casei [Yebra 2007]
- KES23460; Pseudomonas sp. [Wilding 2017]
- NAD-dependent malonate-semialdehyde dehydrogenase; Pseudomonas sp. [Wilding 2017]

References:
[Nakamura 1961] Nakamura, K.; Bernheim, F.; Biochim. Biophys. Acta 50, 147-152 (1961) Studies on malonic semialdehyde dehydrogenase from Pseudomonas aeruginosa
[Yebra 2007] Yebra, M.J.; Zuniga, M.; Beaufils, S.; Perez-Martinez, G.; Deutscher, J.; Monedero, V. Identification of a gene cluster enabling Lactobacillus casei BL23 to utilize myo-inositol (2007), Appl. Environ. Microbiol., 73, 3850-3858.
[Wilding 2017] Wilding, M.; Scott, C.; Peat, T.S.; Newman, J. X-ray crystal structure of a malonate-semialdehyde dehydrogenase from Pseudomonas sp. strain AAC (2017), Acta Crystallogr. Sect. F, 73, 24-28 .